EEF2 (Homo sapiens): relations recorded in PhosphoSitePlus

EEF2 has its phosphorylation controlled by CDK1 [PMID 23184662, 23186163, 23749302, 30218597]; CDK2 [PMID 18669648, 18847512, 19651622, 19664994, 20068231, 20860994 and 19 more]; CSK [PMID 15592455, 20562096, 24648518]; EEF2K [PMID 11500364, 12171600, 14709557, 15024086, 16083285, 16858730 and 53 more]; NEK2 [PMID 23184662, 23186163, 23749302, 30218597].